MNXR185564: reaction in the MetaNetX namespace

Reaction: (2E,6E,10E)-geranylgeraniol + 2 H(+) + 2 Reduced-ferredoxins + O2 = 16-hydroxy-(2E,6E,10E)-geranylgeraniol + 2 Oxidized-ferredoxins + H2O
Mass and charge balanced.
Compounds:
- (2E,6E,10E)-geranylgeraniol (MNXM1101171; chebi:46762), C20H34O, charge 0, SMILES CC(C)=CCC/C(C)=C/CC/C(C)=C/CC/C(C)=C/CO
- H(+) (MNXM1; mnx:PROTON), H, charge 1, SMILES [H+]
- Reduced-ferredoxins (MNXM681091; seedM:cpd28082), Fe2S2*8, charge 5, SMILES [*][*][Fe+2]1([*][*])S[Fe+3]([*][*])([*][*])S1
- O2 (MNXM735438; chebi:15379), O2, charge 0, SMILES O=O
- 16-hydroxy-(2E,6E,10E)-geranylgeraniol (MNXM146870; chebi:83953), C20H34O2, charge 0, SMILES C/C(=C\CC/C(C)=C/CC/C(C)=C/CC/C(C)=C/CO)CO
- Oxidized-ferredoxins (MNXM588581; seedM:cpd27757), Fe2S2*8, charge 6, SMILES [*][*][Fe+3]1([*][*])S[Fe+3]([*][*])([*][*])S1
- H2O (WATER; mnx:WATER), H2O, charge 0, SMILES [H]O[H]

The same reaction in each source database:
- ModelSEED rxn44143: O2 + 2 H+ + Geranylgeraniol + 2 Reduced-ferredoxins = H2O + 2 Oxidized-ferredoxins + (2E,6E,10E,14E)-2,6,10,14-tetramethylhexadeca-2,6,10,14-tetraene-1,16-diol
